MNXR97694: Dolichyl-diphosphate phosphohydrolase

Reaction: Dolichol phosphate (MNXM51499) + phosphate (MNXM9) = Dolichyl diphosphate (MNXM726934) + H2O (WATER)
Not balanced or not checked.
EC numbers: 3.6.1.43 (dolichyldiphosphatase)

The same reaction in each source database:
- BiGG DOLDPP (Dolichyl-diphosphate phosphohydrolase): H+ + Phosphate + Dolichol phosphate C15H27O4P = H2O H2O + Dolichyl diphosphate
- BiGG DOLDPPer (Dolichyl-diphosphate phosphohydrolase, human (CHO)): Dolichol phosphate C15H27O4P + H+ + Phosphate = H2O H2O + Dolichyl diphosphate
